fructoselysine (cpd15466) in ModelSEED biochemistry

formula C12H25N2O7, charge 1, mass 309.0; SMILES [NH3+][C@@H](CCCC[NH2+]CC(=O)[C@@H](O)[C@H](O)[C@H](O)CO)C(=O)[O-]; InChIKey BFSYFTQDGRDJNV-AYHFEMFVSA-O

Synonyms: 1-{[(5S)-5-azaniumyl-5-carboxylatopentyl]azaniumyl}-1-deoxy-D-fructose; N6-(1-deoxy-D-fructos-1-yl)-L-lysine; D-fructosyl-L-lysine; D-fructosyl-L-lysine(1+); N(6)-(D-fructosyl)-L-lysine; N6-(D-fructosyl)-L-lysine; Nepsilon-(D-fructosyl)-L-lysine; fructose lysine(1+)

KEGG C16488; MetaCyc FRUCTOSELYSINE; ChEBI 61393; BiGG frulys

Formed in:
- psicoselysine <=> fructoselysine (rxn08531, EC 5.1.3.41)
- H+ [outside] + fructoselysine [outside] <=> H+ [inside] + fructoselysine [inside] (rxn08533)
- fructoselysine [inside] <=> fructoselysine [outside] (rxn08534)
- L-Lysine + D-Glucose <=> H2O + fructoselysine (rxn58910)
Consumed in:
- ATP + fructoselysine <=> ADP + fructoselysine Phosphate (rxn08532)
- ATP + fructoselysine <=> ADP + H+ + Fructoselysine 6-phosphate (rxn11510, EC 2.7.1.-, 2.7.1.218)
- O2 + fructoselysine => H2O2 + H+ + (2S,6E)-2-amino-6-{[(3S,4R,5R)-3,4,5,6-tetrahydroxy-2-oxohexyl]imino}hexanoate (rxn57815)
- H2O + O2 + fructoselysine => H2O2 + H+ + Allysine + (1-deoxy-D-fructos-1-yl)amine (rxn58439)
- H+ [inside] + fructoselysine [outside] + PTSH-PHOSPHORYLATED [inside] <=> Fructoselysine 6-phosphate [inside] + Protein-Histidines [inside] (rxn58769)